Source: MetaCyc pathway diagram

Processes:
1. ala + glyoxylate => pyruvate + gly
   catalysed by: alanine--glyoxylate aminotransferase 1; AGT 2; alanine transaminase; AGT

The pathway described above is: glycine biosynthesis III

Identifier: GLYSYN-ALA-PWY
